Relations of Homo sapiens KREMEN2 in Comparative Toxicogenomics Database, through Pathway Commons
Gene-to-gene relations here were derived automatically, often by joining two papers through a shared chemical. They need not mean that one gene acts on the other.

KREMEN2 has its expression controlled by TGFB1 [PMID 30165855].
KREMEN2 is affected by 17beta-estradiol [PMID 30165855, 31614463]; N(alpha)-methyl-L-tryptophan [PMID 31054353]; Resveratrol [PMID 23557933]; S-(1,2-dichlorovinyl)-L-cysteine [PMID 35811015]; aflatoxin B1 [PMID 21641981, 22100608]; aldehyde [PMID 25014914]; all-trans-retinoic acid [PMID 23830798]; atrazine [PMID 22378314]; butanal [PMID 26079696]; cisplatin [PMID 27392435]; copper(II) sulfate [PMID 19549813]; hydrogen peroxide [PMID 20044591]; lipopolysaccharide [PMID 35811015]; pentanal [PMID 26079696]; propanal [PMID 26079696]; silicon dioxide [PMID 23806026]; trichostatin A [PMID 24935251]; triclosan [PMID 30510588]; urethane [PMID 28818685]; valproic acid [PMID 21427059, 23179753, 25979313, 29154799].